myosin light chain 1
KEGG ortholog K05738
Symbol: MYL1

Pathways:
  Motor proteins (map04814)
  Cytoskeleton in muscle cells (map04820)

Diseases:
  Congenital myopathy (H01810)

Functional classification:
  KEGG Orthology (KO) > Brite Hierarchies > Protein families: signaling and cellular processes > Cytoskeleton proteins
  Cytoskeleton proteins > Eukaryotic cytoskeleton proteins > Actin filaments / Microfilaments > Actin-binding proteins > Myosins

Genes in model organisms:
  Homo sapiens (human): MYL1
  Mus musculus (house mouse): Myl1
  Rattus norvegicus (rat): Myl1
  Danio rerio (zebrafish): myl1

References:
  Zhang SZ et al. Regulation of cell proliferation by fast Myosin light chain 1 in myoblasts derived from extraocular muscle, diaphragm and gastrocnemius. Exp Biol Med (Maywood) 233:1374-84 (2008) doi:10.3181/0804-RM-134
